ARFGAP3 (Homo sapiens): relations recorded in Comparative Toxicogenomics Database
Gene-to-gene relations here were derived automatically, often by joining two papers through a shared chemical. They need not mean that one gene acts on the other.

ARFGAP3 has its expression controlled by NOG [PMID 27188386].
ARFGAP3 has its state changed by ABCC1 [PMID 12018890, 23052202, 26598702]; AQP9 [PMID 15336539, 16968895, 19100828, 23563754, 25953102, 26598702]; CSF3 [PMID 22940758, 26598702]; OGA; SLC2A1 [PMID 17064664, 26598702].
ARFGAP3 is affected by Aflatoxin B2 alpha [PMID 30157460]; Arsenic Trioxide [PMID 26598702]; FR900359 [PMID 37730182]; acrolein [PMID 32699268]; aflatoxin B1 [PMID 30157460]; alpha-pinene [PMID 32699268]; aristolochic acid A [PMID 33212167]; benzo[a]pyrene [PMID 27901495, 33278487]; bisphenol A [PMID 31601247, 33376534, 34186270]; caffeine [PMID 35688186]; cobalt dichloride [PMID 19376846]; crocidolite asbestos [PMID 24160326]; cyclosporin A [PMID 19770486, 20106945, 21632981, 25562108, 27989131]; disodium selenite [PMID 18175754]; diuron [PMID 35967413]; dorsomorphin [PMID 27188386]; enzyme inhibitor [PMID 23301498]; ivermectin [PMID 32959892]; ozone [PMID 32699268]; phenobarbital [PMID 19159669]; quercetin [PMID 35688186]; silicon dioxide [PMID 25895662]; sodium arsenite [PMID 29361514, 34032870]; thapsigargin [PMID 22378314]; trichostatin A [PMID 26272509, 27188386].
ARFGAP3 is affected by tunicamycin [PMID 17127020, 22378314]; valproic acid [PMID 17292431, 17963808, 23179753, 25979313]; volatile organic compound [PMID 32699268].